9-hydroxy-3,5,7,11,13,15,17,19-octaoxohenicosanoyl-[acp] (cpd33638) in ModelSEED biochemistry

formula C35H50N3O18PR2S, charge 0; SMILES *[NH2+][C@@H](COP(=O)([O-])OCC(C)(C)[C@@H](O)C(=O)NCCC(=O)NCCSC(=O)CC(=O)CC(=O)CC(=O)CC(O)CC(=O)CC(=O)CC(=O)CC(=O)CC(=O)CC)C(*)=O

MetaCyc CPD-15803

Consumed in:
- NADP + 9-hydroxy-3,5,7,11,13,15,17,19-octaoxohenicosanoyl-[acp] <=> NADPH + H+ + 3,5,7,9,11,13,15,17,19-nonaoxohenicosanoyl-[acp] (rxn41930)
- 9-hydroxy-3,5,7,11,13,15,17,19-octaoxohenicosanoyl-[acp] <=> H2O + H+ + Polyketide-ACP-Proteins + 6-[3-hydroxy-2-(3,5,7-trioxononanoyl)phenyl]-3,5-dioxohexanoate (rxn42556)